An enzyme

[Reaction]
* protoheme + 3 [reduced NADPH---hemoprotein reductase] + 3 O2 = biliverdin + Fe2+ + CO + 3 [oxidized NADPH---hemoprotein reductase] + 3 H2O

[Reactions in KEGG]
* Heme + 3 [Reduced NADPH---hemoprotein reductase] + 3 Oxygen <=> Biliverdin + CO + Fe2+ + 3 [Oxidized NADPH---hemoprotein reductase] + 3 H2O (R00311)

[Substrates]
* protoheme; [reduced NADPH---hemoprotein reductase]; O2

[Products]
* biliverdin; Fe2+; CO; [oxidized NADPH---hemoprotein reductase]; H2O

[Pathways]
* Porphyrin metabolism (map00860)
* Metabolic pathways (map01100)
* Biosynthesis of secondary metabolites (map01110)

The enzyme described above: heme oxygenase (biliverdin-producing)
EC 1.14.14.18
Class: Oxidoreductases > Acting on paired donors, with incorporation or reduction of molecular oxygen > With reduced flavin or flavoprotein as one donor, and incorporation of one atom of oxygen into the other donor
Systematic name: protoheme,NADPH---hemoprotein reductase:oxygen oxidoreductase (alpha-methene-oxidizing, hydroxylating)
Also called: ORP33 proteins; haem oxygenase (ambiguous); heme oxygenase (decyclizing) (ambiguous); heme oxidase (ambiguous); haem oxidase (ambiguous); heme oxygenase (ambiguous); heme,hydrogen-donor:oxygen oxidoreductase (alpha-methene-oxidizing, hydroxylating)

[Comment]
* This mammalian enzyme participates in the degradation of heme. The terminal oxygen atoms that are incorporated into the carbonyl groups of pyrrole rings A and B of biliverdin are derived from two separate oxygen molecules [4]. The third oxygen molecule provides the oxygen atom that converts the alpha-carbon to CO. The enzyme requires NAD(P)H and EC 1.6.2.4, NADPH---hemoprotein reductase. cf. EC 1.14.15.20, heme oxygenase (biliverdin-producing, ferredoxin).

[Orthologs]
* heme oxygenase 2 (HMOX2, K21418): human HMOX2
* heme oxygenase 1 (HMOX1, K00510): human HMOX1, HMOX2

[History]
* EC 1.14.14.18 created 1972 as EC 1.14.99.3, modified 2006, transferred 2015 to EC 1.14.14.18, modified 2016

[References]
* Maines MD et al. Solubilization and partial purification of heme oxygenase from rat liver. J Biol Chem 252:5900-3 (1977) PMID:18477
* Sunderman FW Jr et al. Gas-chromatographic assay for heme oxygenase activity. Clin Chem 28:2026-32 (1982) PMID:6897023
* Yoshida T et al. Partial purification and reconstitution of the heme oxygenase system from pig spleen microsomes. J Biochem (Tokyo) 75:1187-91 (1974) PMID:4370250
* Noguchi M et al. Specific requirement of NADPH-cytochrome c reductase for the microsomal heme oxygenase reaction yielding biliverdin IX alpha. FEBS Lett 98:281-4 (1979) PMID:105935
* Lad L et al. Comparison of the heme-free and -bound crystal structures of human heme oxygenase-1. J Biol Chem 278:7834-43 (2003) PMID:12500973
